# FGG
Organism: Homo sapiens
Protein name: Fibrinogen gamma chain

Receptors in cell-cell communication lists:
ITGA2B (Integrin alpha-IIb): listed by CellTalkDB, Cellinker (via LIANA), ConnectomeDB2025, LIANA consensus, LRdb, NicheNet v2, OmniPath ligrecextra, Ramilowski 2015, connectomeDB2020, iTALK; secreted ligand; literature supported; PMID 2018974, 15031111, 15378069, 18710925, 23551977, 26631735, 28277676, 1864844
ITGA5 (Integrin alpha-5): listed by CellTalkDB, LIANA consensus, LRdb, NicheNet v2, OmniPath ligrecextra, Ramilowski 2015, connectomeDB2020, iTALK; secreted ligand; literature supported; PMID 26198319, 32196115, 15031111
ITGAV (Integrin alpha-V): listed by CellTalkDB, ConnectomeDB2025, LRdb, NicheNet v2, OmniPath ligrecextra, Ramilowski 2015, connectomeDB2020, iTALK; secreted ligand; inferred from the human pair; literature supported; PMID 26198319, 32196115, 15031111
ITGB1 (Integrin beta-1): listed by CellTalkDB, LIANA consensus, LRdb, NicheNet v2, OmniPath ligrecextra, Ramilowski 2015, connectomeDB2020, iTALK; secreted ligand; literature supported; PMID 15031111
ITGB2 (Integrin beta-2): listed by CellTalkDB, ConnectomeDB2025, LRdb, NicheNet v2, OmniPath ligrecextra, Ramilowski 2015, connectomeDB2020, iTALK; secreted ligand; literature supported; PMID 16601240
ITGB3 (Integrin beta-3): listed by CellTalkDB, Cellinker (via LIANA), ConnectomeDB2025, LIANA consensus, LRdb, NicheNet v2, OmniPath ligrecextra; PMID 32196115, 15031111, 15378069, 18710925, 23551977, 26631735, 28277676, 2018974, 24789099, 25398877, 1864844, 10747940
TLR4 (Toll-like receptor 4): listed by CellTalkDB, ConnectomeDB2025, LIANA consensus, LRdb, NicheNet v2, OmniPath ligrecextra, connectomeDB2020; secreted ligand; PMID 32196115, 24661950
ITGA2B+ITGB3: listed by Baccin 2019 (via LIANA)
ITGAM (Integrin alpha-M): listed by ConnectomeDB2025; PMID 16601240
ITGAV+ITGB3: listed by Baccin 2019 (via LIANA)
VCAM1 (Vascular cell adhesion protein 1): listed by Cellinker (via LIANA)